Pathway figure: Putative stress signal network between ER stress and hypoxia in CKD
Paper: Stress Signal Network between Hypoxia and ER Stress in Chronic Kidney Disease. Hiroshi Maekawa, et al. Front Physiol. 2017;8:74. PMC5296310, F1
Possible Homo sapiens genes, matched automatically to the figure's text: VLDLR, EPO, AKT2, AKT1, AKT3

Caption: Putative stress signal network between ER stress and hypoxia in CKD. Abbreviations: Epo, erythropoietin; ER, endoplasmic reticulum CKD: chronic kidney disease; vLDL-R, very low lipoprotein receptor. Hypoxia and ER stress interact through a number of complicated pathways and lead to the exacerbation of CKD. The progression of CKD is caused via vascular damage, glomerular damage and tubulointerstitial injury. The mechanisms by which ER stress induces hypoxia include a change of oxygen demand in tissue, dysfunction of iron metabolism and reduction in EPO production. By contrast, chronic hypoxia induces ER stress through oxidative stress, epigenetic regulation by microRNA, overexpression of vLDL-R and the Akt pathway. These pathogenic factors could be targets for CKD therapy.
